A drug

## Properties
  Formula: C15H15N. HCl
  Exact mass: 245.0971
  Mol weight: 245.75

## Efficacy
  Noradrenalin and dopamine reuptake inhibitor

## Targets
  SLC6A2 (NAT1)
  SLC6A3 (DAT1)
  SLC6A4 (HTT)

## Pathways of the targets
  Synaptic vesicle cycle (hsa04721)
  Serotonergic synapse (hsa04726)
  Dopaminergic synapse (hsa04728)

## Class
  Neuropsychiatric agent
  DG03059  Noradrenalin and dopamine reuptake inhibitor (NDRI)

The drug described above: Centanafadine hydrochloride (USAN)
KEGG drug D10698

## Classification
  Drug groups > Neuropsychiatric agent > DG03059  Noradrenalin and dopamine reuptake inhibitor (NDRI) > DG01858  Centanafadine
  Target-based classification of drugs > Transporters > Solute carrier family > SLC6 > SLC6A2 (NAT1)
  Target-based classification of drugs > Transporters > Solute carrier family > SLC6 > SLC6A3 (DAT1)
  Target-based classification of drugs > Transporters > Solute carrier family > SLC6 > SLC6A4 (HTT)

## Comment
  Treatment of attention deficit hyperactivity disorder (ADHD)
  Chemical structure group: DG01858

## Cross-references
  CAS: 923981-14-0
  PubChem: 254741659
